Increase in reactive oxygen and nitrogen species (RONS)
Key event 1632, AOP-Wiki

Level of organisation: Molecular
Upstream events: Increased Pro-inflammatory mediators; Leukocyte recruitment/activation; Deposition of Energy
Downstream events: Tissue resident cell activation; Increase, DNA damage; Increase, Oxidative Stress; increase oxidation of the di-copper moiety of the hemocyanin active site

Part of:
- Increased DNA damage leading to increased risk of breast cancer (AOP 293, as key event)
- Increased reactive oxygen and nitrogen species (RONS) leading to increased risk of breast cancer (AOP 294, as molecular initiating event)
- Deposition of Energy by Ionizing Radiation leading to Acute Myeloid Leukemia (AOP 432, as key event)
- Ionizing radiation leads to reduced reproduction in Eisenia fetida via reduced spermatogenesis and cocoon hatchability (AOP 444, as molecular initiating event)
- Energy deposition from internalized Ra-226 decay lower oxygen binding capacity of hemocyanin (AOP 473, as key event)

How it works:
Reactive oxygen and nitrogen species (RONS) are highly reactive oxygen- and nitrogen-based molecules that often contain or generate free radicals. Key molecules include superoxide ([O2]•−), hydrogen peroxide (H2O2), hydroxyl radical ([OH]•), lipid peroxide (ROOH), nitric oxide ([NO]•, and peroxynitrite ([ONOO-]) (Dickinson and Chang 2011; Egea, Fabregat et al. 2017)
RONS are generated in the course of cellular respiration, metabolism, cell signaling, and inflammation (Dickinson and Chang 2011; Egea, Fabregat et al. 2017). Superoxide and hydrogen peroxide are commonly produced by the mitochondrial electron transport chain and cytochrome c and by membrane bound NADPH oxidases and related molecules. Hydrogen peroxide is also made by the endoplasmic reticulum in the course of protein folding. Nitric oxide is produced at the highest levels by nitric oxide synthase in endothelial cells and phagocytes. The other species are produced by reactions with superoxide or peroxide, or by other free radicals or enzymes.
RONS activity is principally local. Most reactive oxygen species (ROS) have short half-lives, ranging from nano- to milliseconds, so diffusion is limited, while reactive nitrogen species (RNS) nitric oxide or peroxynitrate can survive long enough to diffuse across membranes (Calcerrada, Peluffo et al. 2011). Consequently, local concentrations of ROS are much higher than average cellular concentrations and signaling is typically controlled by colocalization with redox buffers (Dickinson and Chang 2011; Egea, Fabregat et al. 2017). The effects of ROS and RNS are countered by cellular antioxidants, with glutathione and peroxiredoxins playing a major role (Dickinson and Chang 2011). Glutathione is slower but broad acting, while peroxiredoxins act quickly and are specific to peroxides. Peroxiredoxins are effective at low peroxide concentrations but can be deactivated at higher concentrations, suggesting the cellular response to peroxides may sometimes be non-linear.
Although their existence is limited temporally and spatially, reactive oxygen species (ROS) interact with other RONS or with other nearby molecules to produce more ROS and participate in a feedback loop to amplify the ROS signal, which can increase Reactive Nitrogen Species (RNS). Both ROS and RNS also move into neighboring cells and ROS can increase intracellular RONS signaling in neighboring cells (Egea, Fabregat et al. 2017).
RONS can modify a range of targets including amino acids, lipids, and nucleic acids to inactivate or alter target functionality (Calcerrada, Peluffo et al. 2011; Dickinson and Chang 2011; Go and Jones 2013; Ravanat, Breton et al. 2014; Egea, Fabregat et al. 2017). For example, phosphatases including the tumor suppressor PTEN can be reversibly deactivated by oxidation, and the movement of HDAC4 is peroxide dependent. Elevated ROS are implicated in proliferation and maintenance of stem cell population size (Dickinson and Chang 2011) and conversely in differentiation of stem cells and oncogene-induced senescence (Egea, Fabregat et al. 2017).

How it is measured or detected:
RONS is typically measured using fluorescent or other probes that react with RONS to change state, or by measuring the redox state of proteins or DNA (Dickinson and Chang 2011; Wang, Fang et al. 2013; Griendling, Touyz et al. 2016). Optimal methods for RONS detection have high sensitivity, selectivity, and spatiotemporal resolution to distinguish transient and localized activity, but most methods lack one or more of these parameters.
Molecular probes that indicate the presence of RONS species vary in specificity and kinetics (Dickinson and Chang 2011; Wang, Fang et al. 2013; Griendling, Touyz et al. 2016). Small molecule fluorescent probes can be applied to any tissue in vitro, but cannot be finely targeted to different cellular compartments. The non-selective probe DCHF was widely used in the past, but can produce false positive signals and is no longer recommended. Newer more selective small molecule probes such as boronate-based molecules are being developed but are not yet widely used. Alternatively, fluorescent protein-based probes can be genetically engineered, expressed in vivo, and targeted to cellular compartments and specific cells. However, these probes are very sensitive to pH in the physiological range and must be carefully controlled. EPR (electron paramagnetic resonance spectroscopy) provide the most direct and specific detection of free radicals, but requires specialized equipment.
Alternative methods involve the detection of redox-dependent changes to cellular constituents such as proteins, DNA, lipids, or glutathione (Dickinson and Chang 2011; Wang, Fang et al. 2013; Griendling, Touyz et al. 2016). However, these methods cannot generally distinguish between the oxidative species behind the changes, and cannot provide good resolution for kinetics of oxidative activity.
Table 1. Common methods for detecting oxidative activity
Target | Name | Method | Strengths/Weaknesses
Hydrogen peroxide- extracellular | AmplexRed | Small molecule fluorescent probes | Can be applied to any tissue in vitro.
Hydrogen peroxide- mitochondrial | MitoPy1 | Small molecule fluorescent probes | Can be applied to any tissue in vitro.
Hydrogen peroxide | HyPer | Protein-based fluorescent probes | Sensitive, can be targeted to specific cells and compartments. Slower and pH sensitive.
Hydrogen peroxide | HyPer3 | Protein-based fluorescent probes | Rapid kinetics and larger dynamic range, can be targeted to specific cells and compartments. Sensitive to pH, less sensitive to H2O2.
Hydrogen peroxide | Boronate-based indicators | Small molecule fluorescent probe | Selective for H2O2 but can interact with peroxynitrite.
Superoxide- intracellular | DHE (dihydroethidium) | Small molecule fluorescent probe | Can be applied to any tissue in vitro, but not targeted to different compartments.
Superoxide- intracellular | cpYFP | Protein-based fluorescent probes | Reversible. Can be targeted to specific cells and compartments.
Superoxide- mitochondrial | MitoSox | Small molecule fluorescent probe | Can be applied to any tissue in vitro.
Superoxide- mitochondrial | mt-cpYFP | Protein-based fluorescent probes | Reversible. Can be targeted to specific cells and compartments.
Superoxide- extracellular | nitroblue tetrazolium | Small molecule fluorescent probe | Can be applied to any tissue in vitro.
Superoxide- intracellular or extracelluar | various trityl probes | EPR | Very specific, but requires specialized equipment, not as sensitive in tissue.
Nitric oxide | Fe[DETC]2 and Fe[MGD]2, | EPR | Very specific, but requires specialized equipment, not as sensitive in tissue.
Nitric oxide | DAF-FM | Small molecule fluorescent probe | Can be applied to any tissue in vitro, but not targeted to different compartments
Peroxynitrite | EMPO | EPR | Very specific, but requires specialized equipment, not as sensitive in tissue.
Peroxynitrite | Boronate-based indicators | Small molecule fluorescent probe | Selective for H2O2 but can interact with (is inhibited by) peroxynitrite.
Peroxynitrite | 8-nitroguanine (DNA) content | HPLC-MS/MS | Destruction of sample required for measurement.
Non-specific oxidation | DCHF | Small molecule fluorescent probe | Very non selective, and can produce false positive signals.
Non-specific oxidation | roGFP or FRET | Protein-based fluorescent probes | Slow acting. Good to look at steady state activity.
Non-specific oxidation | ratio of reduced to oxidized glutathione or cysteine | Redox state detectors | Slow acting. Good to look at steady state activity. Destruction of sample required for measurement.
Non-specific oxidation | 8-oxoguanine (DNA) or protein carbonyl content | HPLC-MS/MS | Destruction of sample required for measurement.
Non-specific oxidation | TBARS (thiobarbituric acid reactive substance) | Lipid peroxidation | Destruction of sample required for measurement.

Taxonomic applicability:
This KE is broadly applicable across species.

References:
Calcerrada, P., G. Peluffo, et al. (2011). "Nitric oxide-derived oxidants with a focus on peroxynitrite: molecular targets, cellular responses and therapeutic implications." Curr Pharm Des 17(35): 3905-3932.
Dickinson, B. C. and C. J. Chang (2011). "Chemistry and biology of reactive oxygen species in signaling or stress responses." Nature chemical biology 7(8): 504-511.
Egea, J., I. Fabregat, et al. (2017). "European contribution to the study of ROS: A summary of the findings and prospects for the future from the COST action BM1203 (EU-ROS)." Redox biology 13: 94-162.
Go, Y. M. and D. P. Jones (2013). "The redox proteome." J Biol Chem 288(37): 26512-26520.
Griendling, K. K., R. M. Touyz, et al. (2016). "Measurement of Reactive Oxygen Species, Reactive Nitrogen Species, and Redox-Dependent Signaling in the Cardiovascular System: A Scientific Statement From the American Heart Association." Circulation research 119(5): e39-75.
Ravanat, J. L., J. Breton, et al. (2014). "Radiation-mediated formation of complex damage to DNA: a chemical aspect overview." Br J Radiol 87(1035): 20130715.
Wang, X., H. Fang, et al. (2013). "Imaging ROS signaling in cells and animals." Journal of molecular medicine 91(8): 917-927.